Caption: (A) The catalytic cycle begins with transacylation of malonyl-CoA onto ACP. ACP: acyl carrier protein; MAT: malonyl-CoA:ACP transacylase; KS: β-ketoacyl-ACP synthase; KR: β-ketoacyl-ACP reductase; DH: dehydratase; ER: enoyl-ACP reductase; TE: thioesterase. (B) Purified S.7002 proteins analyzed by SDS-PAGE. The molecular weight of each protein is listed in .
Paper: The initiation ketosynthase (FabH) is the sole rate-limiting enzyme of the fatty acid synthase of Synechococcus sp. PCC 7002. James Kuo, et al. Metab Eng. ;22:53-59. PMC4040180, F1
Pathway figure: The initiation ketosynthase (FabH) is the sole rate-limiting enzyme of the fatty acid synthase of Synechococcus sp. PCC 7002
